an N-acylsphinganine (cpd39835) in ModelSEED biochemistry

formula C19H38NO3R, charge 0; SMILES *C(=O)N[C@@H](CO)[C@H](O)CCCCCCCCCCCCCCC

Synonyms: N-acyldihydrosphingosine; N-acyldihydrosphingosines; N-acylsphinganines

ChEBI 31488

Formed in:
- Sphinganine + C26-CoA <=> CoA + H+ + an N-acylsphinganine (rxn50307)
- NADH + H+ + N-acyl-3-oxosphinganine <=> NAD + an N-acylsphinganine (rxn56940)
Consumed in:
- L-1-phosphatidyl-inositols + an N-acylsphinganine <=> Inositolphosphoryl-Ceramides + a 1,2-diacyl-sn-glycerol (rxn50193)
- H2O + H+ + an N-acylsphinganine <=> Carboxylic acid + Sphinganine (rxn50207)
- an N-acylsphinganine + a 1,2-diacyl-sn-glycero-3-phosphoethanolamine <=> a 1,2-diacyl-sn-glycerol + an N-acylsphinganine-1-phosphoethanolamine (rxn51487)
- UDP-glucose + an N-acylsphinganine <=> UDP + H+ + Glucosyl-acyl-sphinganines (rxn51715)
- an N-acylsphinganine + a 1,2-diacyl-sn-glycero-3-phosphocholine <=> a 1,2-diacyl-sn-glycerol + an N-acylsphinganine-1-phosphocholine (rxn51949)
- O2 + 2 H+ + an N-acylsphinganine + 2 Fe(II)-[cytochrome b5] <=> H2O + Ceramide II + 2 Fe(III)-[cytochrome b5] (rxn52266)
- O2 + 2 H+ + an N-acylsphinganine + 2 Fe(II)-[cytochrome b5] <=> 2 H2O + an N-acylsphing-4-enine + 2 Fe(III)-[cytochrome b5] (rxn52305)